# Rv0653c regulon

Organism: Mycobacterium tuberculosis H37Rv
Source: Abasy Atlas

Activated targets (1):
- Rv0653c, transcriptional regulator: weak evidence

Repressed targets (1):
- Rv0654, carotenoid cleavage oxygenase: weak evidence

Targets with no stated sign (16):
- ppe30, PPE family protein PPE30: weak evidence
- Rv0543c, hypothetical protein: weak evidence
- Rv0148, short-chain type dehydrogenase/reductase: weak evidence
- Rv0075, aminotransferase: weak evidence
- PE_PGRS32, PE-PGRS family protein PE_PGRS32: weak evidence
- Rv0502, hypothetical protein: weak evidence
- Rv3722c, hypothetical protein: weak evidence
- PE7, PE family protein PE7: weak evidence
- rplY, 50S ribosomal protein L25: weak evidence
- PPE56, PPE family protein PPE56: weak evidence
- gpsA, glycerol-3-phosphate dehydrogenase: weak evidence
- Rv3239c, transmembrane transport protein: weak evidence
- mazG, nucleoside triphosphate pyrophosphohydrolase: weak evidence
- relF, antitoxin RelF: weak evidence
- Rv2008c, hypothetical protein: weak evidence
- Rv3741c, oxidoreductase: weak evidence

Regulator gene: transcriptional regulator
